Unwinding of DNA

Organism: Homo sapiens
Source: Reactome R-HSA-176974

DNA Replication is regulated accurately and precisely by various protein complexes. Many members of the MCM protein family are assembled into the pre-Replication Complexes (pre-RC) at the end of M phase of the cell cycle. DNA helicase activity of some of the MCM family proteins are important for the unwinding of DNA and initiation of replication processes. This section contains four events which have been proved in different eukaryotic experimental systems to involve various proteins for this essential step during DNA Replication.
Evidence (PubMed): 15707891, 10834843

Parent pathway: DNA strand elongation

Steps, following the curated links (steps without a link are placed after those that make their inputs):

(1) Formation of GINS complex
GINS3 + GINS4 + GINS2 + GINS1 → GINS complex
Location: nucleoplasm
At the beginning of this reaction, 1 molecule of 'PSF3p', 1 molecule of 'SLD5P', 1 molecule of 'PSF2p', and 1 molecule of 'PSF1p' are present. At the end of this reaction, 1 molecule of 'GINS complex' is present.
This reaction takes place in the 'nucleus'.
Where:
  GINS complex = complex of GINS4, GINS3, GINS2, GINS1
Evidence (PubMed): 17417653
Leads to: step 3, step 2

(2) MCM8 mediated fork unwinding
Replication Fork → Unwound fork
Location: nucleoplasm
Catalysed by: MCM8, helicase activity
The MCM2-7 related protein, MCM8, is required to replicate chromosomal DNA in Xenopus egg extracts. MCM8 binds chromatin upon initiation of DNA synthesis. It may function as an helicase in the elongation step.
Evidence (PubMed): 15707891

(3) Multiple proteins are localized at replication fork
MCM2-7 + Cdc45 + Replication Fork + GINS complex → Unwinding complex at replication fork
Location: nucleoplasm
By applying the chromatin immunoprecipitation technique to paused forks, certain proteins like DNA pol alpha, DNA pol delta, DNA pol epsilon, MCM2-7, CDC45, GINS and MCM10 were identified. By uncoupling a helicase at the site using a polymerase inhibitor, MCM2-7, GINS complex and CDC45 alone were found to be enriched at the paused fork suggesting these proteins may form a part of an "unwindosome" at the replicating fork.
Where:
  MCM2-7 = complex of MCM3:MCM5, MCM2:MCM4:MCM6:MCM7
  MCM3:MCM5 = complex of Mcm3, Mcm5
  MCM2:MCM4:MCM6:MCM7 = complex of MCM4:MCM6:MCM7, Mcm2
  MCM4:MCM6:MCM7 = complex of Mcm6, Mcm4, Mcm7
  Unwinding complex at replication fork = complex of MCM2-7, Cdc45, Replication Fork, GINS complex
Evidence (PubMed): 16483939

(4) MCM2-7 mediated fork unwinding
Replication Fork → Unwound fork
Location: nucleoplasm
Catalysed by: MCM2-7, helicase activity
In budding yeast, all MCM proteins have been proved to be essential for elongation. The active form of this protein complex may be a heterohexamer. A subcomplex of MCM proteins consisting fo MCM4,6, and -7 has a weak helicase activity that may contribute to DNA unwinding.
Evidence (PubMed): 10834843

Participating genes (12): CDC45, GINS1, GINS2, GINS3, GINS4, MCM2, MCM3, MCM4, MCM5, MCM6, MCM7, MCM8